# EPB41L5
Organism: Homo sapiens
Identifier: Q9HCM4
Protein name: Band 4.1-like protein 5

Regulation collected from pathway and interaction resources:
AR (Androgen receptor) regulates transcription of EPB41L5 [HTRIdb; PMID 20610535]
FOXP3 (Forkhead box protein P3) regulates transcription of EPB41L5 [HTRIdb; PMID 20554955]

Intercellular roles and location: intracellular, intracellular intercellular related, plasma membrane